RHEA:88963: 2'-O-methyl-5-fluorouridine + 2-oxoglutarate + O2 = 5-fluorouridine + formaldehyde + succinate + CO2

Left side:
- 2'-O-methyl-5-fluorouridine: CHEBI:760577; formula C10H13FN2O6, charge 0
- 2-oxoglutarate [2-oxoglutarate(2−)]: CHEBI:16810; formula C5H4O5, charge -2; SMILES O=C([O-])CCC(=O)C(=O)[O-]
- O2 [dioxygen]: CHEBI:15379; formula O2, charge 0; SMILES O=O
Right side:
- 5-fluorouridine: CHEBI:40154; formula C9H11FN2O6, charge 0; SMILES O=c1[nH]c(=O)n([C@@H]2O[C@H](CO)[C@@H](O)[C@H]2O)cc1F
- formaldehyde: CHEBI:16842; formula CH2O, charge 0; SMILES C=O
- succinate [succinate(2−)]: CHEBI:30031; formula C4H4O4, charge -2; SMILES O=C([O-])CCC(=O)[O-]
- CO2 [carbon dioxide]: CHEBI:16526; formula CO2, charge 0; SMILES O=C=O
Status: approved, chemically balanced.

Literature: PMID:41404801
